3-hydroxy-dihomo gamma-linolenoyl-CoA (cpd28750) in ModelSEED biochemistry

formula C41H64N7O18P3S, charge -4, mass 1067.974; SMILES CCCCC/C=C\C/C=C\C/C=C\CCCC[C@@H](O)CC(=O)SCCNC(=O)CCNC(=O)[C@H](O)C(C)(C)COP(=O)([O-])OP(=O)([O-])OC[C@H]1O[C@@H](n2cnc3c(N)ncnc32)[C@H](O)[C@@H]1OP(=O)([O-])[O-]; InChIKey GFVFSXUAKLZOGC-NULWUIHISA-J

Synonyms: (3R)-hydroxy-(8Z,11Z,14Z)-eicosatrienoyl-CoA; (3R)-hydroxydihomo gamma-linolenoyl-CoA; (3R,8Z,11Z,14Z)-3-hydroxyeicosatrienoyl-CoA(4-); (3R,8Z,11Z,14Z)-3-hydroxyeicosatrienoyl-coenzyme A(4-); (3R,8Z,11Z,14Z)-3-hydroxyicosa-8,11,14-trienoyl-CoA; (3R,8Z,11Z,14Z)-3-hydroxyicosatrienoyl-CoA; (3R,8Z,11Z,14Z)-3-hydroxyicosatrienoyl-coenzyme A(4-); (R)-3-OH-C20:3(omega-6)-CoA(4-)

MetaCyc CPD-14405; ChEBI 76411

Formed in:
- NADPH + H+ + 3-oxo-dihomo gamma-linolenoyl-CoA <=> NADP + 3-hydroxy-dihomo gamma-linolenoyl-CoA (rxn37625, EC 1.1.1.-)
- NADH + H+ + 3-oxo-dihomo gamma-linolenoyl-CoA <=> NAD + 3-hydroxy-dihomo gamma-linolenoyl-CoA (rxn37626, EC 1.1.1.-)
- H+ + NADH-P-OR-NOP + 3-oxo-dihomo gamma-linolenoyl-CoA <=> NAD-P-OR-NOP + 3-hydroxy-dihomo gamma-linolenoyl-CoA (rxn41736)
Consumed in:
- 3-hydroxy-dihomo gamma-linolenoyl-CoA <=> H2O + dihomo gamma-linolenoyl-2-enoyl-CoA (rxn44384)